MNXR186845: reaction in the MetaNetX namespace

Reaction: L-leucine (MNXM1106761) + (indol-3-yl)acetate (MNXM383) + ATP (MNXM3) = diphosphate (MNXM11) + AMP (MNXM728294)
Not balanced or not checked.
Compounds:
- L-leucine (MNXM1106761; chebi:57427), C6H13NO2, charge 0, SMILES CC(C)C[C@H]([NH3+])C(=O)[O-]
- (indol-3-yl)acetate (MNXM383; chebi:30854), C10H8NO2, charge -1, SMILES O=C([O-])CC1=CNC2=C1C=CC=C2
- ATP (MNXM3; chebi:30616), C10H12N5O13P3, charge -4, SMILES NC1=NC=NC2=C1N=CN2[C@@H]1O[C@H](COP(=O)([O-])OP(=O)([O-])OP(=O)([O-])[O-])[C@@H](O)[C@H]1O
- diphosphate (MNXM11; chebi:33019), HO7P2, charge -3, SMILES [H]OP(=O)([O-])OP(=O)([O-])[O-]
- AMP (MNXM728294; chebi:456215), C10H12N5O7P, charge -2, SMILES NC1=NC=NC2=C1N=CN2[C@@H]1O[C@H](COP(=O)([O-])[O-])[C@@H](O)[C@H]1O

The same reaction in each source database:
- ModelSEED rxn46381: ATP + L-Leucine + Indoleacetate = PPi + AMP + H+
